Reaction: (GlcA)2(GlcN)1(GlcNAc)1(LIdoA)1(S)3 + sulfate = (GlcA)2(GlcN)1(GlcNAc)1(LIdoA)1(S)4 + H2O
Not balanced or not checked.
Compounds:
- (GlcA)2(GlcN)1(GlcNAc)1(LIdoA)1(S)3 (MNXM174051; seedM:cpd21727)
- sulfate (MNXM58; chebi:16189), O4S, charge -2, SMILES O=S(=O)([O-])[O-]
- (GlcA)2(GlcN)1(GlcNAc)1(LIdoA)1(S)4 (MNXM174052; seedM:cpd21726)
- H2O (WATER; mnx:WATER), H2O, charge 0, SMILES [H]O[H]

The same reaction in each source database:
- ModelSEED: H2O + (GlcA)2(GlcN)1(GlcNAc)1(LIdoA)1(S)4 = Sulfate + (GlcA)2(GlcN)1(GlcNAc)1(LIdoA)1(S)3

Names: L-iduronate-2-sulfate 2-sulfohydrolase

Source identifiers: ModelSEED rxn39868
MetaNetX MNXR183224
